Pathway figure: Control of Swi6 nucleocytoplasmic shuttling
Paper: Regulation of Cell Wall Biogenesis in Saccharomyces cerevisiae: The Cell Wall Integrity Signaling Pathway. David E. Levin. Genetics. 2011 Dec;189(4):1145-1175. PMC3241422, F9
Text mining of the figure suggests these Homo sapiens genes: SETX, NRDC, PAF1

Caption: Control of Swi6 nucleocytoplasmic shuttling. Swi6 possesses two nuclear localization (NLS) signals, NLS1 and NLS2, which are both regulated by phosphorylation. NLS1 is regulated through the cell cycle, and its function is blocked by phosphorylation on Ser160 by the S-phase CDK, Clb6/Cdc28, resulting in cytoplasmic localization of Swi6 at times other than G1. NLS2 is regulated by cell wall stress and its function is blocked by Mpk1 phosphorylation on Ser238. This feedback inhibitory event down-regulates cell wall stress-induced transcription after activation. Together, these two disparate signals converge to control Swi6 nuclear localization under different conditions. The indicated karyopherins recognize each NLS.
